Activation, PXR/SXR leads to Up Regulation, SCD-1
Key event relationship 526, AOP-Wiki
Upstream event: Activation, PXR/SXR
Downstream event: Up Regulation, SCD-1

Part of:
- NR1I2 (Pregnane X Receptor, PXR)  activation leading to hepatic steatosis (AOP 60)